Sincalide
Type: small molecule
Organism: Homo sapiens
Identifier: CID:9833444

Targets:
1. Sincalide (small molecule) up-regulates the activity of CCKAR by chemical activation. PMID 31160049
2. Sincalide (small molecule) up-regulates the activity of CCKBR by chemical activation. PMID 31160049